AraC activator (Arabinose operon regulatory protein, araC, UniProt P0A9E0)

Organism: Escherichia coli K-12
Cofactors: Arabinose
Copies in the complex: 2

Reactions it takes part in:
 Arabinose operon regulatory protein + Arabinose => AraC activator

Regulation:
AraC activator activates (+) Promoter
AraC activator activates (+) Activator binding site

Function:
This protein controls the expression of at least six genes that are involved in the transport and catabolism of L-arabinose. It regulates initiation of transcription of the araBAD operon and it also controls its own synthesis. The L-arabinose operon displays both positive and negative regulation through AraC.